SBML model, repository farinasm/boolevard: T Cell Receptor Signaling (part 2 of 3)

Publication: PMID 17722974

Cellular decisions are determined by complex molecular interaction networks. Large-scale signaling networks are currently being reconstructed, but the kinetic parameters and quantitative data that would allow for dynamic modeling are still scarce. Therefore, computational studies based upon the structure of these networks are of great interest. Here, a methodology relying on a logical formalism is applied to the functional analysis of the complex signaling network governing the activation of T cells via the T cell receptor, the CD4/CD8 co-receptors, and the accessory signaling receptor CD28. Our large-scale Boolean model, which comprises 94 nodes and 123 interactions and is based upon well-established qualitative knowledge from primary T cells, reveals important structural features (e.g., feedback loops and network-wide dependencies) and recapitulates the global behavior of this network for an array of published data on T cell activation in wild-type and knock-out conditions. More importantly, the model predicted unexpected signaling events after antibody-mediated perturbation of CD28 and after genetic knockout of the kinase Fyn that were subsequently experimentally validated. Finally, we show that the logical model reveals key elements and potential failure modes in network functioning and provides candidates for missing links. In summary, our large-scale logical model for T cell activation proved to be a promising in silico tool, and it inspires immunologists to ask new questions. We think that it holds valuable potential in foreseeing the effects of drugs and network modifications.

- tcrlig [cytosol]: symbol S_52; initial 0; levels 0-1. Ligand of T cell receptor (peptide-MHC complex or antibody) There are multiple ligands that bind to the various T cells. Class I peptide-MHC complexes display to and are recognized by CD8+ T cells. Class II peptide MHC co
- ccblp1 [cytosol]: symbol S_53; initial 0; levels 0-1. Recommended name: E3 ubiquitin-protein ligase CBL
- csk [cytosol]: symbol S_54; initial 0; levels 0-1. c-src tyrosine kinase UniProt ID: P41240
- erk [cytosol]: symbol S_56; initial 0; levels 0-1. From the paper [1]: MAPK1 = mitogen-activated protein kinase 1 UniProt ID: P28482 Gene Name: MAPK1 Gene ID: 5594 MAPK3 = mitogen-activated protein kinase 3
- jun [cytosol]: symbol S_57; initial 0; levels 0-1. Transcription factor AP-1, jun proto-oncogene UniProt ID: P05412 Gene Name: JUN Gene ID: 3725
- xx [cytosol]: symbol S_58; initial 0; levels 0-1. Yet unidentified kinase known to be activated by cdc28 and to activate vav1 [1].
- mkk4 [cytosol]: symbol S_59; initial 0; levels 0-1. Dual specificity mitogen-activated protein kinase kinase 4 UniProt ID: P45985
- card11 [cytosol]: symbol S_60; initial 0; levels 0-1. Caspase recruitment domain-containing protein 11 UniProt ID: Q9BXL7
- dgk [cytosol]: symbol S_61; initial 0; levels 0-1. There are several different individual diacylglycerol kinases. Diacylglycerol kinase alpha, UniProt ID: P23743 Diacylglycero
- raf [cytosol]: symbol S_62; initial 0; levels 0-1
- pkcth [cytosol]: symbol S_63; initial 0; levels 0-1. Protein kinase C theta type UniProt ID: Q04759 Gene Name: PKC
- cdc42 [cytosol]: symbol S_64; initial 0; levels 0-1. cell division cycle 42 (GTP binding protein, 25kDa)
- slp76 [cytosol]: symbol S_65; initial 0; levels 0-1. Recommended name: Lymphocyte cytosolic protein 2
- vav1 [cytosol]: symbol S_66; initial 0; levels 0-1. Proto-oncogene vav UniProt ID: P15498
- card11a [cytosol]: symbol S_67; initial 0; levels 0-1. Complex of CARD11, CARMA1, and BCL10, which is their fully active form Caspase recruitment domain-containing protein 11, UniProt ID: Q9BXL7
- grb2 [cytosol]: symbol S_68; initial 0; levels 0-1. Growth factor receptor-bound protein 2 UniProt ID: P62993 Gene Name: GRB2 Gene ID: 2885
- cblb [cytosol]: symbol S_69; initial 0; levels 0-1. E3 ubiquitin-protein ligase CBL-B UniProt ID: Q13191 Gene Name: CBLB Gene ID: 868
- dag [cytosol]: symbol S_70; initial 0; levels 0-1. Diacylglycerol PubChem ID: 6026790
- tcrb [cytosol]: symbol S_71; initial 0; levels 0-1. This is an ambiguous node representing a T cell receptor bound to its ligand [1].
- rac1r [cytosol]: symbol S_72; initial 0; levels 0-1. Ras-related C3 botulinum toxin substrate 1 UniProt ID: P63000 In this model, rac1pr represents a
- tcrp [cytosol]: symbol S_73; initial 0; levels 0-1. Represents a T-cell Receptor phosphorylated [1].
- itk [cytosol]: symbol S_74; initial 0; levels 0-1. IL2-inducible T-cell kinase Tyrosine-protein kinase ITK/TSK UniProt ID: Q08881 Gene Name: ITK
- rsk [cytosol]: symbol S_75; initial 0; levels 0-1. RPS6KA1 = ribosomal protein S6 kinase, 90kDa, polypeptide 1 UniProt ID: Q15418 Gene Name: RPS6KA1 Gene ID: 6195 RPS6KA2 = ribosomal protein S6 kinase, 90kDa, polypeptide 2
- gsk3 [cytosol]: symbol S_76; initial 0; levels 0-1. Glycogen synthase kinase 3 Either:
- pi3k [cytosol]: symbol S_77; initial 0; levels 0-1. PIK3CA = phosphoinositide-3-kinase, catalytic, alpha polypeptide UniProt ID: P42336
- malt1 [cytosol]: symbol S_78; initial 0; levels 0-1. Mucosa-associated lymphoid tissue lymphoma translocation protein 1 UniProt ID: Q9UDY8
- abl [cytosol]: symbol S_79; initial 0; levels 0-1. c-abl oncogene 1, non-receptor tyrosine kinase UniProt ID: P
- pkb [cytosol]: symbol S_80; initial 0; levels 0-1. Uniprot ID: P31749
- nfat [cytosol]: symbol S_81; initial 0; levels 0-1. nuclear factor of activated T-cells, cytoplasmic, calcineurin-dependent (NFAT homolog)
- ccblp2 [cytosol]: symbol S_82; initial 0; levels 0-1. Recommended name: E3 ubiquitin-protein ligase CBL
- cd28 [cytosol]: symbol S_83; initial 0; levels 0-1. T-cell-specific surface glycoprotein CD28
- sos [cytosol]: symbol S_84; initial 0; levels 0-1. SOS1 = son of sevenless homolog 1 (Drosophila) UniProt ID: Q07889 Gene Name: SOS1
- akap79 [cytosol]: symbol S_85; initial 0; levels 0-1
- lat [cytosol]: symbol S_86; initial 0; levels 0-1. Linker for Activation of T-cells UniProt ID: O43561 Gene Name: LAT Gene ID: 27040
- rac1p1 [cytosol]: symbol S_87; initial 0; levels 0-1. Ras-related C3 botulinum toxin substrate 1 UniProt ID: P63000 In this model, rac1p1 represents a
- lckr [cytosol]: symbol S_88; initial 0; levels 0-1. This node indicates a reservoir pool of lck. In the case where two pools of a molecule were considered, a?reservoir? was included which was required for both pools. This allows to perform a simultaneous knock-out of both pools. [1].
- nfkb [cytosol]: symbol S_89; initial 0; levels 0-1. nuclear factor of kappa light polypeptide gene enhancer in B-cells 1 & RELA
- gap [cytosol]: symbol S_90; initial 0; levels 0-1. GTPase-activating protein 1 (GAP1) [fruit fly] UniProt ID: P48423 Gene Name: gap1
- p21c [cytosol]: symbol S_91; initial 0; levels 0-1. Cyclin-dependent kinase inhibitor 1 UniProt ID: P38936
- creb [cytosol]: symbol S_93; initial 0; levels 0-1. cAMP responsive element binding protein 1 Cyclic AMP-responsive element-binding protein 1 UniProt ID: P16220 Gene Name: CREB1
- gab2 [cytosol]: symbol S_94; initial 0; levels 0-1. GRB2-associated-binding protein 2 UniProt ID: Q9UQC2
- ikb [cytosol]: symbol S_96; initial 0; levels 0-1. Represents the inhibitor of nuclear factor kappa-B. Inhibitor of nuclear factor kappa-B kinase subunit beta UniProt ID: O14920 Gene Name:&nb
- shp1 [cytosol]: symbol S_97; initial 0; levels 0-1. Recommended name: Tyrosine-protein phosphatase non-receptor type 6
- cam [cytosol]: symbol S_98; initial 0; levels 0-1. Calmodulin calcium-binding messenger protein Uniprot ID: P62158
- camk4 [cytosol]: symbol S_99; initial 0; levels 0-1. Calcium/calmodulin-dependent protein kinase type IV UniProt ID: Q16566
- fos [cytosol]: symbol S_100; initial 0; levels 0-1. FBJ murine osteosarcoma viral oncogene homolog UniProt ID: P01100 Gene Name: FOS Gene ID: 2353
- fkhr [cytosol]: symbol S_101; initial 0; levels 0-1. Forkhead box protein O1 UniProt ID: Q12778

Logical rules
- pip3 [cytosol]: level 1 if S_77 = 1 and not (S_10 = 1 or S_4 = 1); otherwise 0
   inputs: pten [cytosol] (inhibits), ship1 [cytosol] (inhibits), pi3k [cytosol] (activates)
   pi3k leads to the production of pip3, while ship1 and pten inhibit this process[1].
- bcat [cytosol]: level 1 if not (S_76 = 1); otherwise 0
   inputs: gsk3 [cytosol] (inhibits)
   Gsk3 inhibits bcat [1,2].
- pdk1 [cytosol]: level 1 if S_1 = 1; otherwise 0
   inputs: pip3 [cytosol] (activates)
   pip3 is required for pdk1 activation[1,2].
- ship1 [cytosol]: level 1 if S_95 = 1; otherwise 0
   inputs: unknown_input2 [extracellular] (activates)
   Regulation of ship1 is not clear, thus we set an external input. Default value is 0. [1].
- cyc1 [cytosol]: level 1 if not (S_76 = 1); otherwise 0
   inputs: gsk3 [cytosol] (inhibits)
   Gsk3 inhibits cyc1 [1,2].
- gads [cytosol]: level 1 if S_86 = 1; otherwise 0
   inputs: lat [cytosol] (activates)
   lat activates gads [1].
- lckp2 [cytosol]: level 1 if S_88 = 1 and S_71 = 1; otherwise 0
   inputs: tcrb [cytosol] (activates), lckr [cytosol] (activates)
   The second pool of lck is activated by tcrb and lckr [1].